OR2A12 (Homo sapiens): relations recorded in Comparative Toxicogenomics Database

OR2A12 is affected by Arsenic [PMID 25304211]; benzo[a]pyrene [PMID 27901495].